Holoprosencephaly: signalling interactions between the brain and the face, the environment and the genes, and the phenotypic variability in animal models and humans
Holoprosencephaly: signalling interactions between the brain and the face, the environment and the genes, and the phenotypic variability in animal models and humans. Anna Petryk, et al. Wiley Interdiscip Rev Dev Biol. ;4(1):17-32. PMC4268052, Fig. 6

Classic HPE-related pathways that signal predominantly at the ventral midline are shown in orange. The BMP pathway shown in blue signals predominantly at the dorsal midline and is involved in MIH (reprinted with permission from Fernandes and Hébert, 2008, John Wiley and Sons).

Text mining of the figure suggests these Homo sapiens genes: SHH, NODAL, GAST, BOC, SMO, GLI2, SMAD1, SMAD2, SMAD5
